Organism: Homo sapiens
Domains: NPR3 (PF03666)

Protein: Nitrogen permease regulator 3-like protein (gene NPRL3, UniProt Q12980, HMDBP11866, locus 16p13.3); also called -14 gene protein, Alpha-globin regulatory element-containing gene protein, Protein CGTHBA